Pathway: spermidine biosynthesis
Organism: Shigella dysenteriae serotype 1 (strain Sd197)

Class: Amine and polyamine biosynthesis

Sub-pathway: spermidine from putrescine
Step 1 of 1: Polyamine aminopropyltransferase, gene speE (SDY_0028), UniProt Q32K90, EC 2.5.1.16
  S-adenosyl 3-(methylsulfanyl)propylamine + putrescine = S-methyl-5'-thioadenosine + spermidine + H(+) [RHEA:12721]
  Location: Cytoplasm
  Evidence for the pathway: by sequence model
